Reaction: pre-alpha-onocerin (MNXM745485) = (3S,22S)-2,3:22,23-diepoxysqualene (MNXM745486)
Mass and charge balanced.

The same reaction in each source database:
- KEGG: (3S,22S)-2,3:22,23-Diepoxy-2,3,22,23-tetrahydrosqualene <=> Pre-alpha-onocerin
- MetaCyc: (3S,22S)-2,3:22,23-diepoxy-2,3,22,23-tetrahydrosqualene => pre-alpha-onocerin
- Rhea: (3S,22S)-2,3:22,23-diepoxysqualene = pre-alpha-onocerin
- ModelSEED: (3S,22S)-2,3:22,23-diepoxy-2,3,22,23-tetrahydrosqualene = (21S)-21,22-epoxypolypoda-8(26)-13,17-trien-3beta-ol

Names: (3S,22S)-2,3:22,23-diepoxy-2,3,22,23-tetrahydrosqualene mutase (cyclizing, pre-alpha-onocerin-forming); pre-alpha-onocerin synthase
EC numbers: 5.4.99.65 (pre-alpha-onocerin synthase)
Source identifiers: KEGG R11867, MetaCyc RXN-19013, Rhea 54664, ModelSEED rxn41186
MetaNetX MNXR170336
